TCA cycle is active in TGFBeta-induced EMT
TGFβ-induced metabolic reprogramming during epithelial-to-mesenchymal transition in cancer. Wan Hua, et al. Cell Mol Life Sci. 2020;77(11):2103-2123. PMC7256023, Fig. 3

The TCA cycle is active in TGFβ-induced EMT. The TCA cycle occurs in the matrix of mitochondria and is a key metabolic pathway for providing intermediates to generate glucose, amino acids, lipids, nucleotides and most importantly, ATP. Altered activity of fumarate hydratase (FH), succinate dehydrogenase (SDH), and isocitrate dehydrogenase (IDH) are connected to EMT. The chromatin-remodeling factor lymphoid-specific helicase (LSH) can promote EMT through recruiting the epigenetic silencer factor G9a to suppress FH expression. Furthermore, the accumulation of fumarate also enhances EMT by inhibiting miR-200. Reduced levels of SDHB stimulate EMT by activating the TGFβ signaling pathway. IDH converts isocitrate to α-ketoglutarate but the oncogenic IDHR132H leads to the production of the oncometabolite 2HG. 2HG interferes with chromatin remodeling enzymes and downregulates miR-200 expression via inhibition of TET, subsequently stimulating EMT

Candidate Homo sapiens genes, from OCR of the figure and alias matching: FH, SDHA, SDHB, SDHC, SDHD
